Pathway figure: Pivotal role of E-cadherin, Beta-catenin, and transforming growth factor B (TGFB) and Wnt signaling pathways in an epithelial-mesenchymal transition (EMT) program
Paper: Epithelial-Mesenchymal Transition in Oral Squamous Cell Carcinoma. Suttichai Krisanaprakornkit, et al. ISRN Oncol. 2012;2012:681469. PMC3324906, Figure 1
Candidate Homo sapiens genes, from OCR of the figure and alias matching: SMAD2, SMAD3, GSK3B, SMAD4, APC, CDH1

Caption: The pivotal role of E-cadherin, β-catenin, and transforming growth factor β (TGFβ) and Wnt signaling pathways in an epithelial-mesenchymal transition (EMT) program. Upon loss of E-cadherin expression, β-catenin, which colocalizes with E-cadherin at the cytoplasmic membrane, is released and accumulated in the cytoplasm. Under normal circumstances, liberated β-catenin is rapidly degraded by proteasomes in the adenomatous polyposis coli (APC)/axin/glycogen-synthase kinase 3β (GSK3β) complex. However, as in several cases of cancers, APC is not functional or the activity of GSK3β is diminished by the activation of Wnt signaling pathway, β-catenin can migrate to the nucleus, where it functions as a cofactor for the transcription factor T-cell factor (TCF) and potentiates its transcriptional activity in concert with the phosphorylated SMAD 2 and 3, triggered by TGFβ signaling, leading to tumor proliferation, EMT, migration, and invasion. Similar to β-catenin, p120-catenin can translocate into the nucleus, where it binds to the transcriptional repressor Kaiso to deactivate this protein, causing the unknown genes to become activated by derepression. GFs: growth factors; RTK: receptor tyrosine kinase; TGFβR: TGFβ receptor.
